Pathway figure: Organelles and phytohormones: a network of interactions in plant stress responses
Paper: Organelles and phytohormones: a network of interactions in plant stress responses. Andras Bittner, et al. J Exp Bot. 2022 Nov 19;73(21):7165-7181. PMC9675595, F3
Text mining of the figure suggests these Homo sapiens genes: XRN2

Caption: The role of organelles in abscisic acid (ABA) signaling. ABA biosynthesis is initiated in chloroplasts by the non-mevalonate (MEP−) pathway and continuous via phytoene, lycopene, β-carotene, and zeaxanthin biosynthesis. The xanthophyll cycle converts zeaxanthin into violaxanthin, which is converted into xanthoxin. In the cytosol, xanthoxin is the substrate for the synthesis of ABA aldehyde and finally ABA. ABA is perceived through receptors from the RCAR/PYR/PYL family and PP2C co-receptors, which in turn activate SnRK2s and ABFs by phosphorylation. Chloroplast signals and functions, such as the SAL–PAP pathway and NPQ, control ABA biosynthesis and signaling. AAO, ABA-aldehyde oxidase; ABF, ABA responsive element-binding factor; LHY, late hypocotyl elongation factor; NCED, 9-cis-epoxycarotenoid dioxygenase; NPQ, non-photochemical quenching; PAP, 3ʹ-phosphoadenosine-5ʹ-phosphate; PP2C, protein phosphatase 2C; SAL1, dinucleotide phosphatase/inositol phosphate phosphatase; SDR, short chain dehydrogenase; SLAC1, slow anion channel-associated 1; SnRK2s, SNF1-related protein kinases; VDE, violaxanthin de-epoxidase; XRN, exoribonucleases; ZEP, zeaxanthin epoxidase.
